Organism: Escherichia coli (strain ATCC 8739 / DSM 1576 / NBRC 3972 / NCIMB 8545 / WDCM 00012 / Crooks)

Member: Bifunctional protein GlmU, gene glmU (EcolC_4264), UniProt B1IX08, EC 2.7.7.23, 2.3.1.157
  alpha-D-glucosamine 1-phosphate + acetyl-CoA = N-acetyl-alpha-D-glucosamine 1-phosphate + CoA + H(+) [RHEA:13725]
  N-acetyl-alpha-D-glucosamine 1-phosphate + UTP + H(+) = UDP-N-acetyl-alpha-D-glucosamine + diphosphate [RHEA:13509]
  Cofactors: Mg(2+)
  Location: Cytoplasm
  Function: Catalyzes the last two sequential reactions in the de novo biosynthetic pathway for UDP-N-acetylglucosamine (UDP-GlcNAc). The C-terminal domain catalyzes the transfer of acetyl group from acetyl coenzyme A to glucosamine-1-phosphate (GlcN-1-P) to produce N-acetylglucosamine-1-phosphate (GlcNAc-1-P), which is converted into UDP-GlcNAc by the transfer of uridine 5-monophosphate (from uridine 5-triphosphate), a reaction catalyzed by the N-terminal domain.
  Evidence for the pathway: by sequence model

Pathway: LPS lipid A biosynthesis (bacterial outer membrane biogenesis) in Escherichia coli (strain ATCC 8739 / DSM 1576 / NBRC 3972 / NCIMB 8545 / WDCM 00012 / Crooks).
